Gfi1b (MGI:MGI:1276578)
GO-CAM causal activity model. Organism: Mus musculus.

Annotated activities:
- Gfi1b has protein binding; input Irf8 [physical interaction: PMID 25331958]
- Gfi1b has protein binding; input Rcor3 [physical interaction: PMID 24843136]
- Gfi1b has protein binding; input Rcor1 [physical interaction: PMID 24843136]
- Gfi1b has protein binding; input Rcor2 [physical interaction: PMID 24843136]